HST2 (SGD:S000005936)
GO-CAM causal activity model. Organism: Saccharomyces cerevisiae S288C.

Annotated activities:
- HST2 has histone deacetylase activity, NAD-dependent [direct assay: PMID 10811920]
- HST2 acts in rDNA heterochromatin formation [mutant phenotype: PMID 11226170]
- HST2 acts in negative regulation of mitotic recombination [genetic interaction: PMID 16051752]
- HST2 has zinc ion binding [automatically integrated combinatorial: PMID 30358795]
Other statements:
- HST2 (located in cytoplasm) [direct assay: PMID 11226170]
- HST2 (located in nucleus) [direct assay: PMID 17110954]